One subsystem of yeast-GEM, a genome-scale metabolic model of Saccharomyces cerevisiae S288C, version 9.1.1: 45 reactions and 4 genes.

- ADP [peroxisome] + ATP [cytoplasm] + H+ [peroxisome] => ADP [cytoplasm] + ATP [peroxisome] + H+ [cytoplasm]. ADP/ATP transporter, encoded by ANT1.
- AMP [peroxisome] + ATP [cytoplasm] + H+ [peroxisome] => AMP [cytoplasm] + ATP [peroxisome] + H+ [cytoplasm]. AMP/ATP transporter, encoded by ANT1.
- stearate [cytoplasm] <=> stearate [peroxisome]. octadecanoate (n-C18:0) transport, encoded by PXA2 and PXA1. PMID 8993619.
- 4-hydroxy-2-oxoglutarate [cytoplasm] <=> 4-hydroxy-2-oxoglutarate [peroxisome]. 4-hydroxy-2-oxoglutarate transport, no gene assigned.
- O-acetylcarnitine [peroxisome] => O-acetylcarnitine [cytoplasm]. acetylcarnitine transport, no gene assigned.
- 2-oxoglutarate [cytoplasm] <=> 2-oxoglutarate [peroxisome]. AKG transporter, peroxisome, no gene assigned.
- L-aspartate [cytoplasm] + L-glutamate [peroxisome] <=> L-aspartate [peroxisome] + L-glutamate [cytoplasm]. aspartate-glutamate transporter, no gene assigned.
- (R)-carnitine [cytoplasm] => (R)-carnitine [peroxisome]. carnitine transport, no gene assigned.
- (R)-carnitine [cytoplasm] + O-acetylcarnitine [peroxisome] => (R)-carnitine [peroxisome] + O-acetylcarnitine [cytoplasm]. carnitine-acetylcarnitine carrier, no gene assigned.
- CO2 [cytoplasm] <=> CO2 [peroxisome]. CO2 transport, no gene assigned.
- CoA [peroxisome] <=> CoA [cytoplasm]. coenzyme A transport, no gene assigned.
- diphosphate [cytoplasm] <=> diphosphate [peroxisome]. diphosphate transport, no gene assigned.
- decanoate [cytoplasm] <=> decanoate [peroxisome]. fatty acid transport, encoded by FAT1.
- laurate [cytoplasm] <=> laurate [peroxisome]. fatty acid transport, encoded by PXA2 and PXA1.
- myristate [cytoplasm] <=> myristate [peroxisome]. fatty acid transport, encoded by PXA2 and PXA1.
- palmitate [cytoplasm] <=> palmitate [peroxisome]. fatty acid transport, encoded by PXA2 and PXA1.
- palmitoleate [cytoplasm] <=> palmitoleate [peroxisome]. fatty acid transport, encoded by FAT1.
- octanoate [cytoplasm] <=> octanoate [peroxisome]. fatty acid transport, no gene assigned.
- glyoxylate [cytoplasm] <=> glyoxylate [peroxisome]. glyoxylate transport, no gene assigned.
- H+ [cytoplasm] <=> H+ [peroxisome]. H+ diffusion, no gene assigned.
- erythro-4-hydroxy-L-glutamic acid [cytoplasm] <=> erythro-4-hydroxy-L-glutamic acid [peroxisome]. L-erythro-4-hydroxyglutamate transport, no gene assigned.
- NMN [cytoplasm] <=> NMN [peroxisome]. NMN transport, no gene assigned.
- oxygen [cytoplasm] <=> oxygen [peroxisome]. O2 transport, no gene assigned.
- TRX1 disulphide [cytoplasm] <=> TRX1 disulphide [peroxisome]. oxidized thioredoxin transport, no gene assigned.
- TRX1 [cytoplasm] <=> TRX1 [peroxisome]. reduced thioredoxin transport, no gene assigned.
- L-tyrosine [cytoplasm] <=> L-tyrosine [peroxisome]. tyrosine transport, no gene assigned.
- H2O [cytoplasm] <=> H2O [peroxisome]. water diffusion, no gene assigned.
- ATP [cytoplasm] + H2O [cytoplasm] + lauroyl-CoA [cytoplasm] => ADP [cytoplasm] + H+ [cytoplasm] + lauroyl-CoA [peroxisome] + phosphate [cytoplasm]. fatty acyl-CoA transport via ABC system (C12:0), encoded by PXA2 and PXA1. PMID 17010456.
- ATP [cytoplasm] + H2O [cytoplasm] + myristoyl-CoA [cytoplasm] => ADP [cytoplasm] + H+ [cytoplasm] + myristoyl-CoA [peroxisome] + phosphate [cytoplasm]. fatty acyl-CoA transport via ABC system (C14:0), encoded by PXA2 and PXA1. PMID 17010456.
- ATP [cytoplasm] + H2O [cytoplasm] + palmitoyl-CoA [cytoplasm] => ADP [cytoplasm] + H+ [cytoplasm] + palmitoyl-CoA [peroxisome] + phosphate [cytoplasm]. fatty acyl-CoA transport via ABC system (C16:0), encoded by PXA2 and PXA1. PMID 17010456.
- ATP [cytoplasm] + H2O [cytoplasm] + palmitoleoyl-CoA(4-) [cytoplasm] => ADP [cytoplasm] + H+ [cytoplasm] + phosphate [cytoplasm] + palmitoleoyl-CoA(4-) [peroxisome]. fatty acyl-CoA transport via ABC system (C16:1), encoded by PXA2 and PXA1. PMID 17010456.
- ATP [cytoplasm] + H2O [cytoplasm] + stearoyl-CoA [cytoplasm] => ADP [cytoplasm] + H+ [cytoplasm] + phosphate [cytoplasm] + stearoyl-CoA [peroxisome]. fatty acyl-CoA transport via ABC system (C18:0), encoded by PXA2 and PXA1. PMID 17010456.
- ATP [cytoplasm] + H2O [cytoplasm] + oleoyl-CoA [cytoplasm] => ADP [cytoplasm] + H+ [cytoplasm] + oleoyl-CoA [peroxisome] + phosphate [cytoplasm]. fatty acyl-CoA transport via ABC system (C18:1), encoded by PXA2 and PXA1. PMID 17010456.
- ATP [cytoplasm] + H2O [cytoplasm] + icosanoyl-CoA [cytoplasm] => ADP [cytoplasm] + H+ [cytoplasm] + phosphate [cytoplasm] + icosanoyl-CoA [peroxisome]. fatty acyl-CoA transport via ABC system (C20:0), encoded by PXA2 and PXA1. PMID 17010456.
- ATP [cytoplasm] + H2O [cytoplasm] + docosanoyl-CoA [cytoplasm] => ADP [cytoplasm] + H+ [cytoplasm] + phosphate [cytoplasm] + docosanoyl-CoA [peroxisome]. fatty acyl-CoA transport via ABC system (C22:0), encoded by PXA2 and PXA1. PMID 17010456.
- ATP [cytoplasm] + H2O [cytoplasm] + tetracosanoyl-CoA [cytoplasm] => ADP [cytoplasm] + H+ [cytoplasm] + phosphate [cytoplasm] + tetracosanoyl-CoA [peroxisome]. fatty acyl-CoA transport via ABC system (C24:0), encoded by PXA2 and PXA1. PMID 17010456.
- ATP [cytoplasm] + H2O [cytoplasm] + hexacosanoyl-CoA [cytoplasm] => ADP [cytoplasm] + H+ [cytoplasm] + hexacosanoyl-CoA [peroxisome] + phosphate [cytoplasm]. fatty acyl-CoA transport via ABC system (C26:0), encoded by PXA2 and PXA1. PMID 17010456.
- butyrate [cytoplasm] <=> butyrate [peroxisome]. butyrate (n-C4:0) transport, cytoplasm-peroxisome, no gene assigned.
- hexanoate [cytoplasm] <=> hexanoate [peroxisome]. hexanoate (n-C6:0) transport, cytoplasm-peroxisome, no gene assigned.
- oleate [cytoplasm] <=> oleate [peroxisome]. octadecenoate (n-C18:1) transport, cytoplasm-peroxisome, encoded by PXA2 and PXA1.
- 3-(4-hydroxyphenyl)pyruvate [cytoplasm] + H+ [cytoplasm] <=> 3-(4-hydroxyphenyl)pyruvate [peroxisome] + H+ [peroxisome]. 3-(4-hydroxyphenyl)pyruvate transport, no gene assigned. added after Gapfilling (PR #185); seed:rxn09802; unknown transporter
- propionate [peroxisome] <=> propionate [cytoplasm]. propionate transport, cytosol, no gene assigned. added for FA ester pathways (PR #190)
- citrate [cytoplasm] + isocitrate [peroxisome] <=> citrate [peroxisome] + isocitrate [cytoplasm]. citrate/isocitrate antiport, no gene assigned.
- (S)-malate [cytoplasm] + citrate [peroxisome] <=> (S)-malate [peroxisome] + citrate [cytoplasm]. citrate/malate antiport, no gene assigned.
- (S)-malate [peroxisome] + oxaloacetate [cytoplasm] <=> (S)-malate [cytoplasm] + oxaloacetate [peroxisome]. malate/oxaloacetate shuttle, no gene assigned.

Genes: ANT1, PXA2, PXA1, FAT1

Subsystem: Transport [c, p]